Pathway: AMP biosynthesis via salvage pathway
Organism: Streptomyces coelicolor (strain ATCC BAA-471 / A3(2) / M145)

Class: Purine metabolism

Sub-pathway: AMP from ADP
Step 1 of 1: Adenylate kinase, gene adk (SCO4723), UniProt P43414, EC 2.7.4.3
  AMP + ATP = 2 ADP [RHEA:12973]
  Location: Cytoplasm
  Function: Catalyzes the reversible transfer of the terminal phosphate group between ATP and AMP. Plays an important role in cellular energy homeostasis and in adenine nucleotide metabolism.
  Evidence for the pathway: by sequence model

Sub-pathway: AMP from adenine
Step 1 of 1: Adenine phosphoribosyltransferase, gene apt (SCO1514), UniProt P52561, EC 2.4.2.7
  AMP + diphosphate = 5-phospho-alpha-D-ribose 1-diphosphate + adenine [RHEA:16609]
  Location: Cytoplasm
  Function: Catalyzes a salvage reaction resulting in the formation of AMP, that is energically less costly than de novo synthesis.
  Evidence for the pathway: by sequence model
